Pathway figure: Maternal β-Cell Adaptations in Pregnancy and Placental Signalling: Implications for Gestational Diabetes.
Paper: Maternal β-Cell Adaptations in Pregnancy and Placental Signalling: Implications for Gestational Diabetes. Brittany L. Moyce, et al. Int J Mol Sci. 2018 Nov;19(11):3467. PMC6274918, F2
Text mining of the figure suggests these Homo sapiens genes: PRL, HGF, EGF, HNF4A, EGFR, FOXD3, MTOR, FOXM1, CCND2
Text mining of the figure suggests these Mus musculus genes: pl, Prl, Hgf, Egf, Hnf4a, Egfr, Prlr, Foxd3, ras, Mtor, Foxm1, Ccnd2

Caption: Signalling by pregnancy hormones prolactin (PrL) and placental lactogen (PL) through the prolactin receptor (PrlR) through the Jak/Stat pathway improves glucose stimulated insulin secretion (GSIS), prevents apoptosis and promotes proliferation and expansion. Hepatocyte growth factor (HGF) signals through AKT and mTOR via cMet to improve β-cell adaptations. Epidermal growth factor (EGF) through epidermal growth factor receptor (EGF-R) and ras/extracellular signal-related kinases (ERK) signalling can mediate proliferation and expansion; the ras/ERK pathway can also be mediated lactogens. Transcription factors (such as Hnf4a, FoxD3, FoxM1) can modulate expression of genes that mediate these adaptations.
